Organism: Saccharomyces cerevisiae S288C
Assembly: Hetero 47-mer

Components:
- RTC6 (Large ribosomal subunit protein bL36m, UniProt O14464), 1 copy
- MRP7 (Large ribosomal subunit protein bL27m, UniProt P12687), 1 copy
- MRPL31 (Large ribosomal subunit protein mL60, UniProt P14063), 1 copy
- MRPL44 (Large ribosomal subunit protein mL53, UniProt P19956), 1 copy
- MRPL33 (Large ribosomal subunit protein uL30m, UniProt P20084), 1 copy
- MRPL8 (Large ribosomal subunit protein bL17m, UniProt P22353), 1 copy
- MRPL20 (Large ribosomal subunit protein mL58, UniProt P22354), 1 copy
- MRPL25 (Large ribosomal subunit protein mL59, UniProt P23369), 1 copy
- MRPL32 (Large ribosomal subunit protein bL32m, UniProt P25348), 1 copy
- IMG1 (Large ribosomal subunit protein bL19m, UniProt P25626), 1 copy
- IMG2 (Large ribosomal subunit protein mL49, UniProt P25642), 1 copy
- MRPL9 (Large ribosomal subunit protein uL3m, UniProt P31334), 1 copy
- MRP20 (Large ribosomal subunit protein uL23m, UniProt P32387), 1 copy
- MRP49 (Large ribosomal subunit protein mL61, UniProt P32388), 1 copy
- RML2 (Large ribosomal subunit protein uL2m, UniProt P32611), 1 copy
- MRPL6 (Large ribosomal subunit protein uL6m, UniProt P32904), 1 copy
- MRPL38 (Large ribosomal subunit protein uL14m, UniProt P35996), 1 copy
- MRPL3 (Large ribosomal subunit protein mL44, UniProt P36516), 1 copy
- MRPL4 (Large ribosomal subunit protein uL29m, UniProt P36517), 1 copy
- MRPL7 (Large ribosomal subunit protein uL5m, UniProt P36519), 1 copy
- MRPL10 (Large ribosomal subunit protein uL15m, UniProt P36520), 1 copy
- MRPL11 (Large ribosomal subunit protein uL10m, UniProt P36521), 1 copy
- MRPL15 (Large ribosomal subunit protein mL57, UniProt P36523), 1 copy
- MRPL24 (Large ribosomal subunit protein bL28m, UniProt P36525), 1 copy
- MRPL27 (Large ribosomal subunit protein mL41, UniProt P36526), 1 copy
- MRPL28 (Large ribosomal subunit protein mL40, UniProt P36527), 1 copy
- MRPL17 (Large ribosomal subunit protein mL46, UniProt P36528), 1 copy
- MRPL36 (Large ribosomal subunit protein bL31m, UniProt P36531), 1 copy
- MRPL37 (Large ribosomal subunit protein mL54, UniProt P36532), 1 copy
- MRPL39 (Large ribosomal subunit protein bL33m, UniProt P36533), 1 copy
- MRPL40 (Large ribosomal subunit protein uL24m, UniProt P36534), 1 copy
- MRPL16 (Large ribosomal subunit protein uL16m, UniProt P38064), 1 copy
- MRPL49 (Large ribosomal subunit protein bL21m, UniProt P40858), 1 copy
- YML6 (Large ribosomal subunit protein uL4m, UniProt P51998), 1 copy
- MNP1 (Large ribosomal subunit protein bL12m, UniProt P53163), 1 copy
- MRPL50 (Large ribosomal subunit protein bL9m, UniProt P53724), 1 copy
- MRPL19 (Large ribosomal subunit protein uL11m, UniProt P53875), 1 copy
- MRPL22 (Large ribosomal subunit protein uL22m, UniProt P53881), 1 copy
- MRP35 (Large ribosomal subunit protein bL35m, UniProt P53921), 1 copy
- MRPL13 (Large ribosomal subunit protein mL50, UniProt Q02204), 1 copy
- YDR115W (Large ribosomal subunit protein bL34m, UniProt Q04598), 1 copy
- MRPL1 (Large ribosomal subunit protein uL1m, UniProt Q04599), 1 copy
- MRPL51 (Large ribosomal subunit protein mL43, UniProt Q06090), 1 copy
- MHR1 (Large ribosomal subunit protein mL67, UniProt Q06630), 1 copy
- MRPL35 (Large ribosomal subunit protein mL38, UniProt Q06678), 1 copy
- MRPL23 (Large ribosomal subunit protein uL13m, UniProt Q12487), 1 copy
- RNA URS00007F9EA9_559292, 1 copy

PDB structures: 3j6b
Evidence: biological system reconstruction evidence based on inference from background scientific knowledge used in manual assertion (ECO:0005547)
References: PMID 25609543, PMID 28154081

Complex: 54S mitochondrial large ribosomal subunit
Complex Portal accession: CPX-1602
Also called: mt-LSU

Component of the ribosome, the site of protein biosynthesis resulting from translation of messenger RNA (mRNA). Responsible for the catalytic activity of the ribosome, the peptidyltransferase activity required to catalyze peptide bond formation. The mitochondrial ribosome (mitoribosome) is responsible for the synthesis of mitochondrial genome-encoded proteins, including at least some of the essential transmembrane subunits of the mitochondrial respiratory chain. The mitoribosomes are tethered to the mitochondrial inner membrane and translation products are cotranslationally integrated into the membrane. The inner membrane protein MBA1 (P38300) aligns the mitochondrial peptide exit tunnel with the membrane insertion machinery and supports the transfer of the mitochondrial nascent peptides towards the membrane

Properties: A distinct lateral protuberance called the stalk is located on the large ribosomal subuniit and plays a central role in the ribosome-mediated stimulation of translation factor-dependent GTP hydrolysis.

Gene Ontology: mitochondrial large ribosomal subunit (GO:0005762); mitochondrial inner membrane (GO:0005743); peptidyltransferase activity (GO:0000048); translation regulator activity (GO:0045182); mitochondrial translation (GO:0032543)